Olfr1201 (MGI:MGI:3031035)
GO-CAM causal activity model. Organism: Mus musculus.

Annotated activities:
- Or4c11b acts causally upstream of or within G protein-coupled receptor signaling pathway [sequence alignment: PMID 14611657]
- Or4c11b acts causally upstream of or within sensory perception of smell [sequence alignment: PMID 14611657]
- Or4c11b has olfactory receptor activity [sequence alignment: PMID 14611657]
Other statements:
- Or4c11b (located in membrane) [sequence alignment: PMID 14611657]